Relations of Homo sapiens CLSPN in PhosphoSitePlus, through Pathway Commons

CLSPN has its phosphorylation controlled by CDC7 [PMID 18669648, 19413330, 20068231, 20363803, 21406692, 21983960 and 11 more]; CDKL5 [PMID 34605059]; CHEK1 [PMID 15707391, 16963448, 19828454]; PLK1 [PMID 16885021, 16885022, 16934469].